Reaction: oligogalacturonide (CHEBI:62533) => 4-(4-deoxy-alpha-D-gluc-4-enosyluronic acid)-D-galacturonic acid (CHEBI:27450) + alpha-D-galacturonic acid (CHEBI:33885)

Mechanism proposal 1 (rating 3 of 3): The presence of a putative catalytic base but no clear catalytic acid suggests that the favoured reaction pathway would be E1cb. This is further substantiated by the Calcium ion interaction with the substrate carboxylate at C5. In this mechanism Ca(II) and Asn interact with the substrate carboxylate, making the C5 proton more acidic. Then, Lys273 acts as a base by taking the C5 proton, forming the substrate's conjugate base. The carboxylate reforms and the C4-O bond is cleaved. Solvent water protonates the glycosidic oxygen as it leaves.
Step 1. Lys273 deprotonates the C5 of the poly(1,4-alpha-D-galacturonate) substrate. The C5 proton is acidified by the interaction of the substrate carboxylate with the calcium ion, the NH2 group of Asn268 and the resonant nature of the intermediate [PMID:14670977].
Step 2. The oxyanion initiates an elimination reaction that releases the products, and the poly(1,4-alpha-D-galacturonate) deprotonates an acid. As there is no obvious enzyme or substrate Bronsted acid to protonate the glycosidic oxygen in this enzyme, protonation is presumed to occur via solvent water [PMID:14670977].
Step 3. Water deprotonates Lys273.
Chemical components: intermediate terminated, inferred reaction step, overall product formed, native state of enzyme regenerated, unimolecular elimination by the conjugate base, intermediate collapse, assisted keto-enol tautomerisation, overall reactant used, intermediate formation, proton transfer
References: (PMID:14670977)

Mechanism proposal 2 (rating 1 of 3): E2 proposal in which Lys273 abstracts the C5 proton from the substrate, initiating the elimination of the alcohol product with concomitant abstraction of a proton from a general acid (probably water).
Step 1. Lys273 deprotonates the C5 of the poly(1,4-alpha-D-galacturonate) substrate. The C5 proton is acidified by the interaction of the substrate carboxylate with the calcium ion, the NH2 group of Asn268 and the resonant nature of the intermediate [PMID:14670977]. This initiates the elimination of the alcohol product with concomitant deprotonation of an acid, assumed to be a water molecule.
Step 2. Inferred return step in which a water/hydroxide abstracts the proton from Lys273.
Chemical components: inferred reaction step, bimolecular elimination, overall product formed, native state of enzyme regenerated, overall reactant used, proton transfer
References: (PMID:14670977)

Mechanism proposal 3 (rating 1 of 3): E1 proposal in which the substrate undergoes heterolysis followed by proton transfer to generate the final products.
Step 1. The substrate C6-O bond undergoes heterolysis.
Step 2. The negatively charged intermediate then abstracts the C5 proton, which is acidified by the interaction of the substrate carboxylate with the calcium ion, the NH2 group of Asn268 and the resonant nature of the intermediate [PMID:14670977]. This forms the final products.
Chemical components: overall product formed, native state of enzyme regenerated, heterolysis, overall reactant used, intermediate formation, proton transfer
References: (PMID:14670977)

Catalytic residues:
- Lys273 (Lys273 in PDB 1ru4 chain A, CATH 2.160.20.10): electrostatic stabiliser, hydrogen bond acceptor, hydrogen bond donor, proton acceptor, proton donor
- Asn268 (Asn268 in PDB 1ru4 chain A, CATH 2.160.20.10): electrostatic stabiliser, hydrogen bond donor, increase acidity

The enzyme is pectate lyase L (polysaccharide lyase 9 family) (EC 4.2.2.2), M-CSA entry 184. Reference protein: pelL (P0C1A7) of Dickeya dadantii (strain 3937) (Erwinia chrysanthemi (strain 3937)).
Endo-acting pectate lyase L (Pel9A) is from the bacteria Erwini chrysanthemi. It catalyses the eliminative cleavage of pectate to give oligosaccharides with 4-deoxy-alpha-D-gluc-4-enuronosyl groups at their non-reducing ends. This particular bacteria causes soft rot diseases. It secretes enzymes such as Pel9A which break down pectin, a key component of cell walls.
